One subsystem of OptFlux repository model iLC915, a genome-scale metabolic model of Komagataella phaffii GS115: 19 reactions and 11 genes.

reaction | equation | compartment | EC | gene rule | PMID
L-serine hydro-lyase (adding indole; L-tryptophan-forming) | L-Serine_C3H7NO3 + Indole_C8H7N => L-Tryptophan_C11H12N2O2 + H2O_H2O | cytoplasm | - | PAS_chr3_0634 or PAS_chr2-1_0679 | -
L-tryptophan:oxygen 2-oxidoreductase (decarboxylating) | L-Tryptophan_C11H12N2O2 + Oxygen_O2 => H2O_H2O + (Indol-3-yl)acetamide_C10H10N2O + CO2_CO2 | cytoplasm | - | - | -
Indole-3-acetamide amidohydrolase | H2O_H2O + (Indol-3-yl)acetamide_C10H10N2O => NH3_NH3 + Indole-3-acetate_C10H9NO2 | cytoplasm | - | PAS_chr3_0283 | -
Transferases | Indole_C8H7N <=> Indole-3-acetate_C10H9NO2 | cytoplasm | - | - | -
5-Hydroxyindoleacetaldehyde:NAD+ oxidoreductase | NAD+_C21H28N7O14P2 + H2O_H2O + 5-Hydroxyindoleacetaldehyde_C10H9NO2 => NADH_C21H29N7O14P2 + 5-Hydroxyindoleacetate_C10H9NO3 + H+_H | cytoplasm | - | - | -
Acting on the CH-NH group of donors | NADH_C21H29N7O14P2 + H2O_H2O + 2-Aminomuconate_C6H7NO4 + H+_H => NAD+_C21H28N7O14P2 + 2-Oxoadipate_C6H8O5 + NH3_NH3 | cytoplasm | - | - | -
2-Aminomuconate semialdehyde:NAD+ 6-oxidoreductase | NAD+_C21H28N7O14P2 + H2O_H2O + 2-Aminomuconate semialdehyde_C6H7NO3 => NADH_C21H29N7O14P2 + 2-Aminomuconate_C6H7NO4 + H+_H | cytoplasm | - | - | -
L-Kynurenine,NADPH:oxygen oxidoreductase (3-hydroxylating) | L-Kynurenine_C10H12N2O3 + Oxygen_O2 + NADPH_C21H30N7O17P3 + H+_H => H2O_H2O + NADP+_C21H29N7O17P3 + 3-Hydroxy-L-kynurenine_C10H12N2O4 | cytoplasm | - | PAS_chr4_0830 | -
3-Hydroxy-L-kynurenine hydrolase | H2O_H2O + 3-Hydroxy-L-kynurenine_C10H12N2O4 => L-Alanine_C3H7NO2 + 3-Hydroxyanthranilate_C7H7NO3 | cytoplasm | - | PAS_chr3_1194 | -
3-Hydroxyanthranilate:oxygen 3,4-oxidoreductase (decyclizing) | Oxygen_O2 + 3-Hydroxyanthranilate_C7H7NO3 => 2-Amino-3-carboxymuconate semialdehyde_C7H7NO5 | cytoplasm | - | PAS_chr2-2_0311 | -
2-Amino-3-carboxymuconate semialdehyde carboxy-lyase | 2-Amino-3-carboxymuconate semialdehyde_C7H7NO5 => CO2_CO2 + 2-Aminomuconate semialdehyde_C6H7NO3 | cytoplasm | - | - | -
5-hydroxyindoleacetaldehyde:oxygen oxidoreductase | H2O_H2O + Oxygen_O2 + 5-Hydroxyindoleacetaldehyde_C10H9NO2 => H2O2_H2O2 + 5-Hydroxyindoleacetate_C10H9NO3 | cytoplasm | - | - | -
N-Formylanthranilate amidohydrolase | H2O_H2O + Formylanthranilate_C8H7NO3 => Formate_CH2O2 + Anthranilate_C7H7NO2 | cytoplasm | - | - | -
N-Formyl-L-kynurenine amidohydrolase | H2O_H2O + L-Formylkynurenine_C11H12N2O4 => L-Kynurenine_C10H12N2O3 + Formate_CH2O2 | cytoplasm | - | - | -
L-Kynurenine hydrolase | L-Kynurenine_C10H12N2O3 + H2O_H2O => L-Alanine_C3H7NO2 + Anthranilate_C7H7NO2 | cytoplasm | - | PAS_chr3_1194 | -
L-Kynurenine:2-oxoglutarate aminotransferase | 2-Oxoglutarate_C5H6O5 + L-Kynurenine_C10H12N2O3 => 4-(2-Aminophenyl)-2,4-dioxobutanoate_C10H9NO4 + L-Glutamate_C5H9NO4 | cytoplasm | - | PAS_chr3_1132 | -
Formylkynurenine hydrolase | H2O_H2O + L-Formylkynurenine_C11H12N2O4 => L-Alanine_C3H7NO2 + Formylanthranilate_C8H7NO3 | cytoplasm | - | PAS_chr3_1194 | -
gamma-Amino-gamma-cyanobutanoate aminohydrolase | 2 H2O_H2O + 3-Indoleacetonitrile_C10H8N2 => NH3_NH3 + Indole-3-acetate_C10H9NO2 | cytoplasm | - | (PAS_chr2-1_0037 or PAS_chr3_0743) or PAS_chr2-2_0070 | -
L-tryptophan:oxygen 2,3-oxidoreductase (decyclizing) | L-Tryptophan_C11H12N2O2 + Oxygen_O2 => L-Formylkynurenine_C11H12N2O4 | cytoplasm | - | PAS_chr1-4_0083 | -

Subsystem: Tryptophan metabolism